Pathway figure: The Ubiquitin Proteasome Pathway (UPP) in the regulation of cell cycle control and DNA damage repair and its implication in tumorigenesis
Paper: The Ubiquitin Proteasome Pathway (UPP) in the regulation of cell cycle control and DNA damage repair and its implication in tumorigenesis. Yaqin Tu, et al. Int J Clin Exp Pathol. 2012;5(8):726-738. PMC3466981, Figure 3
Text mining of the figure suggests these Homo sapiens genes: NES, BRCA1, ATM, BRCA2, RAD51

Caption: A. A diagram shows the sequence domains and motifs in BRCA1. BRCA1 contains an N-terminal RING domain that possesses E3 ubiquitin ligase activity, and a C-terminal tandem BRCT domain that facilitates phosphoprotein binding. BRCA1 possesses 3 phosphorylation sites that initiate the signaling cascade by the ATM-dependent phosphorylation. BRCA1 has two nuclear localization signals (NLS) which import BRCA1 into the nucleus, while two nuclear export sequences (NES) within the RING domain are responsible for the export of BRCA1 from the nucleus into the cytoplasm. B. Signaling cascade for BRCA1-mediated DNA damage repair. In response to DNA damage, ATM phosphorylates BRCA1. Upon phosphorylation BRCA1 forms a heterodimer with BRAD1, which then recruits additional partners such as BRCA2 and Rad5. Upon the assembly of a complex with these partners, BRCA1 is then relocated into the DNA damage site, where it serves to promote high fidelity repair processes.
